GCD11 (SGD:S000000827)
Organism: Saccharomyces cerevisiae S288C
Type: Gene Ontology causal activity model

Annotated activities:
- GCD11 acts in positive regulation of translational fidelity [mutant phenotype: PMID 9308967]
- GCD11 acts in formation of translation preinitiation complex [direct assay: PMID 12008673]
- GCD11 acts in translational initiation [mutant phenotype: PMID 23063529]
- GCD11 has protein binding; input SUI3 [physical interaction: PMID 22683627]
- GCD11 has translation initiation factor activity [mutant phenotype: PMID 23063529]
- GCD11 has translation initiation factor binding [direct assay: PMID 22683627]
Other statements:
- GCD11 (contributes to GTP binding) [mutant phenotype: PMID 8947054]
- GCD11 (contributes to methionyl-initiator methionine tRNA binding) [direct assay: PMID 16565414]
- GCD11 (contributes to tRNA binding) [mutant phenotype: PMID 8947054]
- GCD11 (located in cytosol) [high throughput direct assay: PMID 26928762]
- GCD11 (part of eukaryotic 43S preinitiation complex) [direct assay: PMID 12008673]
- GCD11 (part of eukaryotic 48S preinitiation complex) [direct assay: PMID 17242201]
- GCD11 (part of eukaryotic translation initiation factor 2 complex) [mutant phenotype: PMID 8417348]
- GCD11 (part of multi-eIF complex) [direct assay: PMID 15838098]